An enzyme

Reaction:
* (1) succinyl-CoA + (R)-citramalate = succinate + (R)-citramalyl-CoA
* (2) succinyl-CoA + (R)-malate = succinate + (R)-malyl-CoA

Reactions in KEGG:
* Succinyl-CoA + (R)-2-Methylmalate <=> Succinate + (3R)-Citramalyl-CoA (R10640)
* Succinyl-CoA + (R)-Malate <=> Succinate + (R)-Malyl-CoA (R10641)

Substrates:
* succinyl-CoA; (R)-citramalate; (R)-malate

Products:
* succinate; (R)-citramalyl-CoA; (R)-malyl-CoA

This enzyme is succinyl-CoA---D-citramalate CoA-transferase.
EC 2.8.3.20
Class: Transferases > Transferring sulfur-containing groups > CoA-transferases
Systematic name: succinyl-CoA:(R)-citramalate CoA-transferase
Also called: Sct

Comment:
* The enzyme, purified from the bacterium Clostridium tetanomorphum, can also accept itaconate as acceptor, with lower efficiency.

Orthologs:
* succinyl-CoA---D-citramalate CoA-transferase (sct, K18313)

History:
* EC 2.8.3.20 created 2014

References:
* Friedmann S et al. Properties of succinyl-coenzyme A:D-citramalate coenzyme A transferase and its role in the autotrophic 3-hydroxypropionate cycle of Chloroflexus aurantiacus. J Bacteriol 188:6460-8 (2006) PMID:16952935
